Organism: Homo sapiens

Ligands in cell-cell communication lists:
- CLDN11 (Claudin-11): listed by OmniPath ligrecextra

Receptor: B4DFI2